One subsystem of OptFlux repository model iMA871, a genome-scale metabolic model of an organism that the file does not name: 6 reactions and 4 genes.

- Cerebrin 2_C37H74NO3 + 1-Phosphatidyl-D-myo-inositol => H2O_H2O + Inositol phosphorylceramide_C48H89NO15PR2 in the cytoplasm. IPC synthase, mannosyl diphosphorylinositol ceramide synthase (EC 2.-.-.-), no gene assigned.
- Inositol phosphorylceramide_C48H89NO15PR2 + GDP-mannose_C16H25N5O16P2 => GDP_C10H15N5O11P2 + Mannose-inositol-P-ceramide_C56H101NO21PR2 in the cytoplasm. MIPC synthase, encoded by (g189424 and g43578) and g210021.
- GDP-mannose_C16H25N5O16P2 + Mannose-inositol-P-ceramide_C56H101NO21PR2 => GDP_C10H15N5O11P2 + Di-mannosyl-inositol-P-ceramide_C62H113NO27PR2 in the cytoplasm. MIPC synthase, encoded by (g189424 and g43578) and g210021.
- UDP-galactose + Di-mannosyl-inositol-P-ceramide_C62H113NO27PR2 => Galactosyl-Dimannosyl-inositol-P-ceramide_C68H125NO33PR2 + UDP_C9H14N2O12P2 in the cytoplasm. Galactosyltransferase (EC 2.4.1.-), encoded by g170454.
- Galactosyl-Dimannosyl-inositol-P-ceramide_C68H125NO33PR2 + UDP-galactose => Digalactosyl-dimannosyl-inositol-P-ceramide_C74H137NO39PR2 + UDP_C9H14N2O12P2 in the cytoplasm. Galactosyltransferase (EC 2.4.1.-), encoded by g170454.
- Digalactosyl-dimannosyl-inositol-P-ceramide_C74H137NO39PR2 + UDP-galactose => Trigalactosyldimannosylinositol-P-ceramide_C68H125NO33PR2 + UDP_C9H14N2O12P2 in the cytoplasm. Galactosyltransferase (EC 2.4.1.-), encoded by g170454.

Genes: g170454, g189424, g43578, g210021

Subsystem: Biosynthesis of ceramide-P-inositol and trigalactosyldimannosylinositolphosphorylceramide (GPSL G)